Glycine biosynthesis in Streptococcus thermophilus (strain ATCC BAA-250 / LMG 18311)

Class: Amino-acid biosynthesis

Sub-pathway: glycine from L-serine
Step 1 of 1: Serine hydroxymethyltransferase, gene glyA (stu0755), UniProt Q5M4W1, EC 2.1.2.1
  (6R)-5,10-methylene-5,6,7,8-tetrahydrofolate + glycine + H2O = (6S)-5,6,7,8-tetrahydrofolate + L-serine [RHEA:15481]
  Cofactors: pyridoxal 5'-phosphate
  Location: Cytoplasm
  Evidence for the pathway: by sequence model
